Reaction: Hydroxylamine + L-Prolinamide <-> NH3 + L-Prolinoylhydroxamic acid (SABIO-RK)

Rhodococcus sp.: amidase (EC 3.5.1.4). Source: Acyl transfer activity of an amidase from Rhodococcus sp. strain R312: formation of a wide range of hydroxamic acids (PMID 9687439).
  - Hydroxylamine + L-Prolinamide => NH3 + L-Prolinoylhydroxamic acid; rate law Ping Pong Bi Bi; recombinant; pH 8, 22 °C; concentration(Hydroxylamine) 0.5 M, Km(Hydroxylamine) 0.206 M, kcat 48 s^-1, Km(L-Prolinamide) 0.002 M, concentration(L-Prolinamide) 0.1 M, concentration(unknown compound) 0.00165 mg/ml